A compound

Properties
Formula: C26H44NO21R

Reactions
UDP-N-acetyl-alpha-D-glucosamine + this compound <=> UDP + N-Acetyl-beta-D-glucosaminyl-1,2-alpha-D-mannosyl-1,6-(N-acetyl-beta-D-glucosaminyl-1,2-alpha-D-mannosyl-1,3)-beta-D-mannosyl-R (R04653, EC 2.4.1.143)

The compound described above: alpha-D-Mannosyl-1,6-(N-acetyl-beta-D-glucosaminyl-1,2-alpha-D-mannosyl-1,3)-beta-D-mannosyl-R
KEGG compound C04914

Cross-references
PubChem: 7463
ChEBI: 22407
